NR4A1 (Homo sapiens): relations recorded in Comparative Toxicogenomics Database
Gene-to-gene relations here were derived automatically, often by joining two papers through a shared chemical. They need not mean that one gene acts on the other.

NR4A1 changes the state of ATF4; CASP3 [PMID 20660371, 21319187]; CASP7; CASP8 [PMID 24515801]; EIF2AK3; PARP1 [PMID 20660371, 24515801].
NR4A1 controls expression of ATF4 [PMID 24515801]; BAX [PMID 15016657]; BCL2 [PMID 20660371]; BIRC5 [PMID 20660371]; CASP3 [PMID 19912993]; CYP19A1 [PMID 19822197]; DDIT3 [PMID 24515801]; SERPINE1; SESN2; XBP1 [PMID 24515801].
NR4A1 has its expression controlled by GDNF [PMID 36565944]; NR4A1AS [PMID 33656867]; RARB [PMID 21319187]; TGFB1 [PMID 30165855].
NR4A1 has its state changed by ALDH1A1 [PMID 14592536, 27793605]; ALDH1A2 [PMID 10862743, 12547725, 14592536, 16166285, 16368932, 16818722 and 4 more]; ALDH1A3 [PMID 14592536, 16207763, 16836633, 17473173, 17526768, 18831967 and 1 more]; CYP26A1 [PMID 14592536, 18059332]; CYP26B1 [PMID 14592536, 29379198]; GDNF [PMID 36565944]; HCAR2 [PMID 14592536, 16386710]; HCAR3 [PMID 14592536, 16386710]; HMOX1 [PMID 14592536, 21660147]; PPARG [PMID 14592536]; PTGDS [PMID 14592536, 16386710]; PTGS1 [PMID 14592536, 16386710]; RDH10 [PMID 14592536, 16982809]; SDR16C5 [PMID 14592536, 27793605]; TGFB1.
NR4A1 is affected by (-)-epigallocatechin 3-gallate [PMID 22079256]; 17beta-estradiol [PMID 16514628, 20068009, 20667977, 20826375, 30165855, 31614463 and 2 more]; 17beta-hydroxy-17-methylestra-4,9,11-trien-3-one [PMID 21440447]; 17beta-hydroxy-5alpha-androstan-3-one [PMID 29581250]; 2,2',4,4'-Tetrabromodiphenyl ether [PMID 19095052]; 2,3,7,8-tetrachlorodibenzodioxine [PMID 26238291, 33387578]; 2-(2-amino-3-methoxyphenyl)chromen-4-one [PMID 15016657]; 3-Nitrobenzanthrone [PMID 34036453]; 4,4'-sulfonyldiphenol [PMID 31601247]; 4-hydroxyphenyl retinamide [PMID 19912993, 21319187]; 5-azacytidine [PMID 19148494]; 5-fluorouracil [PMID 15205334, 16557594]; 8-Br-cAMP [PMID 22079614]; Aflatoxin B2 alpha [PMID 30157460]; Arsenic Trioxide [PMID 20458559]; Copper [PMID 19747488, 30911355]; DDE [PMID 27589886]; Delta(9)-tetrahydrocannabinol [PMID 29691375]; FR900359 [PMID 37730182]; Lactic Acid [PMID 30851411]; N(alpha)-methyl-L-tryptophan [PMID 31054353]; N-Nitrosopyrrolidine [PMID 32234424]; N-[2-(4-bromocinnamylamino)ethyl]isoquinoline-5-sulfonamide [PMID 15016657]; N-methyl-4-phenylpyridinium [PMID 24810058]; Phosphorus [PMID 17715259].
NR4A1 is affected by S-(1,2-dichlorovinyl)-L-cysteine [PMID 35811015]; Silver [PMID 26014281, 27131904, 28959546]; T-2 toxin [PMID 31863870]; Zinc deficiency [PMID 16979875, 18356318, 18593933]; acetaldehyde [PMID 23416264]; acrolein [PMID 20015449]; acrylamide [PMID 32763439]; afimoxifene [PMID 16514628]; aflatoxin B1 [PMID 30157460]; all-trans-retinoic acid [PMID 10919358, 14592536, 23830798]; aristolochic acid A [PMID 33212167]; atrazine [PMID 18461179, 34146662]; benzo[a]pyrene [PMID 15894712, 20713471, 21569818, 22178795, 22316170, 30157460 and 1 more]; benzo[a]pyrene diol epoxide I [PMID 26238291]; bisphenol A [PMID 20170705, 21786754, 25181051, 25594700, 27685785, 31601247 and 6 more]; bucladesine [PMID 36565944]; butanal [PMID 26079696]; cadmium atom [PMID 22562489]; cadmium sulfate [PMID 21783983]; calcitriol [PMID 21592394]; capecitabine [PMID 36183961]; chelator [PMID 30911355]; cisplatin [PMID 24280081, 27392435]; copper(II) oxide [PMID 22077320]; copper(II) sulfate [PMID 19549813].
NR4A1 is affected by crocidolite asbestos [PMID 18687144, 25757056]; cyclosporin A [PMID 15016657]; cylindrospermopsin [PMID 24921660]; daidzein [PMID 27424125]; daidzein 7-O-beta-D-glucoside [PMID 27424125]; dapsone [PMID 21440447]; diallyl trisulfide [PMID 34995734]; dicrotophos [PMID 28302478]; dieldrin [PMID 31068361]; diethyl hydrogen phosphate [PMID 35777568]; dinophysistoxin 1 [PMID 28939011]; doxorubicin [PMID 15205334, 29803840]; doxycycline [PMID 36565944]; febuxostat [PMID 35866629]; fenofibrate [PMID 19593819]; fenthion [PMID 21538558]; formaldehyde [PMID 28937961]; fulvestrant [PMID 16514628, 31601247]; genistein [PMID 16705744, 23019147, 27424125]; genistein 7-O-beta-D-glucoside [PMID 27424125]; glutathione [PMID 24515801, 26035713]; glycitein [PMID 27424125]; glycitin [PMID 27424125]; hydrogen peroxide [PMID 12414654, 20044591]; indometacin [PMID 10919358].
NR4A1 is affected by leflunomide [PMID 28988120]; leptomycin B [PMID 14592536]; lipopolysaccharide [PMID 35811015]; malathion [PMID 37047231]; menadione [PMID 12414654, 20044591]; methylisothiazolinone [PMID 31629900]; methylmercury chloride [PMID 23103053, 28001369, 36565944]; mono(2-ethylhexyl) phthalate [PMID 19822197, 22401849, 23118965]; nickel sulfate [PMID 16780908]; niclosamide [PMID 36318118]; paracetamol [PMID 11264010, 29067470, 33387578]; paricalcitol [PMID 17715259]; pesticide [PMID 21538558]; phorbol 13-acetate 12-myristate [PMID 12376465, 16979875, 28754437]; pinostrobin [PMID 37777166]; potassium chloride [PMID 29691375]; potassium chromate [PMID 22079256]; proanthocyanidin [PMID 26802905]; progesterone [PMID 18037150]; quercetin [PMID 21632981]; raloxifene hydrochloride [PMID 16514628]; reactive oxygen species [PMID 25800948]; silicon dioxide [PMID 23806026]; sodium arsenite [PMID 12760830, 16014739]; terbufos [PMID 21538558].
NR4A1 is affected by tert-butyl hydroperoxide [PMID 12414654]; testosterone [PMID 21592394]; thalidomide [PMID 20525221]; thimerosal [PMID 16870260]; torcetrapib [PMID 19164467, 23228038]; trichostatin A [PMID 21319187]; tris(2-butoxyethyl) phosphate [PMID 29024780]; urethane [PMID 28818685].
NR4A1 is in a complex with AXIN2; CREB1; CREBBP; EZH2; RXRA; TXNDC5.